Regulated entity: UMOD
Type: protein
Organism: Homo sapiens
Identifier: P07911
Protein name: Uromodulin

Curated causal relations that act on it:
1. HNF1B (Hepatocyte nuclear factor 1-beta) increases the expression of UMOD by transcriptional regulation (indirect).
  Evidence (PMID 18846391; Homo sapiens): UMOD transcription is activated by the transcription factor HNF1B.